MNXR147065: UDP-alpha-D-galactose:sucrose 6F-alpha-D-galactosyltransferase

Reaction: UDP (MNXM1102128) + H(+) (MNXM1) + 6(F)-alpha-D-galactosylsucrose (MNXM4086) = sucrose (MNXM1104180) + UDP-alpha-D-galactose (MNXM1104754)
Mass and charge balanced.
Compounds:
- UDP (MNXM1102128; chebi:58223), C9H11N2O12P2, charge -3, SMILES O=C1C=CN([C@@H]2O[C@H](COP(=O)([O-])OP(=O)([O-])[O-])[C@@H](O)[C@H]2O)C(=O)N1
- H(+) (MNXM1; mnx:PROTON), H, charge 1, SMILES [H+]
- 6(F)-alpha-D-galactosylsucrose (MNXM4086; chebi:17332), C18H32O16, charge 0, SMILES OC[C@H]1O[C@H](OC[C@H]2O[C@@](CO)(O[C@H]3O[C@H](CO)[C@@H](O)[C@H](O)[C@H]3O)[C@@H](O)[C@@H]2O)[C@H](O)[C@@H](O)[C@H]1O
- sucrose (MNXM1104180; chebi:17992), C12H22O11, charge 0, SMILES OC[C@H]1O[C@@](CO)(O[C@H]2O[C@H](CO)[C@@H](O)[C@H](O)[C@H]2O)[C@@H](O)[C@@H]1O
- UDP-alpha-D-galactose (MNXM1104754; chebi:66914), C15H22N2O17P2, charge -2, SMILES O=C1C=CN([C@@H]2O[C@H](COP(=O)([O-])OP(=O)([O-])O[C@H]3O[C@H](CO)[C@H](O)[C@H](O)[C@H]3O)[C@@H](O)[C@H]2O)C(=O)N1
EC numbers: 2.4.1.167 (sucrose 6(F)-alpha-galactosyltransferase)

The same reaction in each source database:
- KEGG R00809 (UDP-alpha-D-galactose:sucrose 6F-alpha-D-galactosyltransferase): UDP-alpha-D-galactose + Sucrose <=> UDP + 6F-alpha-D-Galactosylsucrose
- MetaCyc 2.4.1.167-RXN: UDP-alpha-D-galactose + sucrose => H+ + 6F-alpha-D-galactosylsucrose + UDP
- Rhea 10088: sucrose + UDP-alpha-D-galactose = 6(F)-alpha-D-galactosylsucrose + UDP + H(+)
- ModelSEED rxn00581 (UDP-galactose:sucrose 6F-alpha-D-galactosyltransferase; R00809; UDP-alpha-D-galactose:sucrose 6F-alpha-D-galactosyltransferase; UDPgalactose:sucrose 6F-alpha-D-galactosyltransferase; UDPgalactose:sucrose 6fru-alpha-galactosyltransferase; sucrose 6F-alpha-galactosyltransferase; sucrose 6F-alpha-galactotransferase; uridine diphosphogalactose-sucrose 6F-alpha-galactosyltransferase): UDP-galactose + Sucrose = UDP + Planteose
- ModelSEED rxn46059: Sucrose + UDP-D-galactopyranose = UDP + Planteose
